An enzyme

Reaction:
germacra-1(10),4,11(13)-trien-12-oate + [reduced NADPH---hemoprotein reductase] + O2 = (+)-costunolide + [oxidized NADPH---hemoprotein reductase] + 2 H2O (overall reaction)
(1a) germacra-1(10),4,11(13)-trien-12-oate + [reduced NADPH---hemoprotein reductase] + O2 = 6alpha-hydroxygermacra-1(10),4,11(13)-trien-12-oate + [oxidized NADPH---hemoprotein reductase] + H2O
(1b) 6alpha-hydroxygermacra-1(10),4,11(13)-trien-12-oate = (+)-costunolide + H2O (spontaneous)

Reactions in KEGG:
Germacrene A acid + [Reduced NADPH---hemoprotein reductase] + Oxygen <=> Costunolide + [Oxidized NADPH---hemoprotein reductase] + 2 H2O (R09575)
Germacrene A acid + [Reduced NADPH---hemoprotein reductase] + Oxygen <=> 6alpha-Hydroxygermacra-1(10),4,11(13)-trien-12-oate + [Oxidized NADPH---hemoprotein reductase] + H2O (R12131)
6alpha-Hydroxygermacra-1(10),4,11(13)-trien-12-oate <=> Costunolide + H2O (R12132)

Substrates:
germacra-1(10),4,11(13)-trien-12-oate; [reduced NADPH---hemoprotein reductase]; O2; 6alpha-hydroxygermacra-1(10),4,11(13)-trien-12-oate

Products:
(+)-costunolide; [oxidized NADPH---hemoprotein reductase]; H2O; 6alpha-hydroxygermacra-1(10),4,11(13)-trien-12-oate

Pathways:
Sesquiterpenoid and triterpenoid biosynthesis (map00909)
Biosynthesis of secondary metabolites (map01110)

The enzyme described above: costunolide synthase
EC 1.14.14.150
Class: Oxidoreductases > Acting on paired donors, with incorporation or reduction of molecular oxygen > With reduced flavin or flavoprotein as one donor, and incorporation of one atom of oxygen into the other donor
Systematic name: germacra-1(10),4,11(13)-trien-12-oate,[reduced NADPH---hemoprotein reductase]:oxygen oxidoreductase (6alpha-hydroxylating)
Also called: CYP71BL2

Comment:
A cytochrome P-450 (heme-thiolate) protein from chicory plants. The enzyme hydroxylates carbon C-6 of germacra-1(10),4,11(13)-trien-12-oate to give 6alpha-hydroxygermacra-1(10),4,11(13)-trien-12-oate, which spontaneously cyclises to form the lactone ring.

Orthologs:
costunolide synthase (CYP71BL2, K20561)

History:
EC 1.14.14.150 created 2011 as EC 1.14.13.120, transferred 2018 to EC 1.14.14.150

References:
de Kraker JW et al. Biosynthesis of costunolide, dihydrocostunolide, and leucodin. Demonstration of cytochrome p450-catalyzed formation of the lactone ring present in sesquiterpene lactones of chicory. Plant Physiol 129:257-68 (2002) PMID:12011356
